beta-lactose + H2O = beta-D-galactose + beta-D-glucose
Rhea reaction RHEA:28659

Left side:
- beta-lactose [β-lactose]: CHEBI:36218; formula C12H22O11, charge 0; SMILES OC[C@H]1O[C@@H](O[C@H]2[C@H](O)[C@@H](O)[C@H](O)O[C@@H]2CO)[C@H](O)[C@@H](O)[C@H]1O
- H2O [water]: CHEBI:15377; formula H2O, charge 0; SMILES O
Right side:
- beta-D-galactose [β-D-galactose]: CHEBI:27667; formula C6H12O6, charge 0; SMILES OC[C@H]1O[C@@H](O)[C@H](O)[C@@H](O)[C@H]1O
- beta-D-glucose [β-D-glucose]: CHEBI:15903; formula C6H12O6, charge 0; SMILES OC[C@H]1O[C@@H](O)[C@H](O)[C@@H](O)[C@@H]1O
Reaction SMILES (left to right): OC[C@H]1O[C@@H](O[C@H]2[C@H](O)[C@@H](O)[C@H](O)O[C@@H]2CO)[C@H](O)[C@@H](O)[C@H]1O.[H]O[H]>>OC[C@H]1O[C@@H](O)[C@H](O)[C@@H](O)[C@H]1O.OC[C@H]1O[C@@H](O)[C@H](O)[C@@H](O)[C@@H]1O
Status: approved, chemically balanced.
Gene Ontology function: GO:0000016 lactase activity
Specific form of: lactose + H2O = beta-D-galactose + D-glucose (RHEA:10076)

Literature: PMID:18712880
